Organism: Homo sapiens
Source: DisGeNet, disease

Members (39):
AGT, AGTR1, ALB, ALOX5AP, APOE, CLCN5, CTSB, CTSL, CYBB, DNASE1, DPP4, FAS, GUSB, HAVCR1, HLA-B, HLA-DQA1, HLA-DRB1, IFNG, IL1RN, LEP, LMX1B, MPV17, MUC16, NCK1, NCK2, NPHS1, NR4A1, PAK1, PAK2, POMC, PPARA, PTGS2, REN, RHOA, SCNN1A, SOD1, SPP1, TGFB1, VEGFA

Category: Proteinuria